UxaR regulon
Bacteroides stercoris ATCC 43183, RegPrecise 3

Biological process: Glucuronate utilization; Galacturonate utilization
Effector: Glucuronate; Galacturonate
Regulator family: LacI
Regulator locus tag: BACSTE_01411
Regulog: UxaR - Bacteroidaceae
Regulator type: Transcription factor
Regulation mode: repressor
Size: 2 genes in 2 operons
Method: comparative genomics reconstruction; positions are relative to the first gene's start codon

Regulated operons:
Operon uxaC
  Site: GCAAAGATACGAATTATTTT at -166 (score 6.1)
  uxaC (BACSTE_01410): Uronate isomerase (EC 5.3.1.12)
Operon uxaR
  Site: AAAATAATTCGTATCTTTGC at -84 (score 6.1)
  uxaR (BACSTE_01411): Predicted transcriptional regulator for galacturonate catabolism, LacI family
